Relations of Homo sapiens CFAP161 in Comparative Toxicogenomics Database, through Pathway Commons

CFAP161 is affected by 2,3,7,8-tetrachlorodibenzodioxine [PMID 27913140]; Cuprizon [PMID 34122009]; N(alpha)-methyl-L-tryptophan [PMID 31054353]; S-(1,2-dichlorovinyl)-L-cysteine [PMID 35811015]; aristolochic acid A [PMID 33212167]; benzo[a]pyrene [PMID 27901495]; haloperidol [PMID 34122009]; hydroquinone O-beta-D-glucopyranoside [PMID 17103032]; methcathinone [PMID 22303338].